# hsa-miR-6774-5p

Organism: Mus musculus
Source: miRTarBase
Content: experimentally tested microRNA to target interactions; genes are those of the organism named

Weak evidence from HITS-CLIP聽, PMID 24038734 (1):
Pxdn
